A compound

Properties:
* Formula: C7H5ClO2
* Exact mass: 155.9978
* Mol weight: 156.56

Reactions:
* this compound + H2O <=> 4-Hydroxybenzoate + Cl- + H+ (R01307, EC 3.8.1.6)
* ATP + this compound + CoA <=> AMP + Diphosphate + 4-Chlorobenzoyl-CoA (R03932, EC 6.2.1.33)
* this compound <=> 4-Chlorobenzaldehyde + H2O (R05252, EC 1.2.-.-)
* 2-Hydroxy-6-oxo-6-(4'-chlorophenyl)-hexa-2,4-dienoate + H2O <=> this compound + 2-Hydroxy-2,4-pentadienoate (R05359, EC 3.7.1.8)
* 6-Oxo-2-hydroxy-7-(4'-chlorophenyl)-3,8,8,8-tetrachloroocta-2E,4E-dienoate <=> this compound (R05472)

Pathways:
* Fluorobenzoate degradation (map00364)
* Dioxin degradation (map00621)
* Metabolic pathways (map01100)
* Microbial metabolism in diverse environments (map01120)
* Degradation of aromatic compounds (map01220)

Modules:
* Biphenyl degradation, biphenyl => 2-oxopent-4-enoate + benzoate (M00543)

Name of this compound: 4-Chlorobenzoate
KEGG compound C02370
Also called: 4-Chlorobenzoic acid

Cross-references:
* CAS: 74-11-3
* PubChem: 5412
* PDB-CCD: 174[PDBj]
* NIKKAJI: J5.259K
